Functional Gastrointestinal Disorders
Organism: Homo sapiens
Source: DisGeNet, disease

Members (12):
ABCC2, CCK, CHD8, CSF3, EDN1, GAST, KEAP1, MTHFR, MTR, MYLK, NFE2L2, POMC